Regulated entity: CDK16
Type: protein
Organism: Homo sapiens
Identifier: Q00536
Protein name: Cyclin-dependent kinase 16

Curated causal relations that act on it:
1. CDK5 (Cyclin-dependent kinase 5) up-regulates the activity of CDK16 by phosphorylation.
  Evidence (PMID 12084709; Homo sapiens): Taken together, our findings demonstrate that Pctaire1 interacts with p35, both in vitro and in vivo, and that phosphorylation of Pctaire1 by Cdk5 enhances its kinase activity.
2. CyclinY/CDK16 (complex: CDK16, CCNY) up-regulates the activity of CDK16 by phosphorylation at Ser336 (PPDILLGsTDYSTQI); target in CyclinY/CDK16.
  Evidence (PMID 32723157): Mechanistically the S326 phosphorylation by AMPK promotes the interaction of CCNY with CDK16, which in turn autophosphorylates S336, which serves as a marker for active CCNY-CDK16.
3. dabrafenib (chemical) down-regulates the activity of CDK16 by chemical inhibition.
  Evidence (PMID 29112787; Homo sapiens): We have identified dabrafenib as a potent inhibitor of NEK9 and CDK16, and our studies suggest that inhibition of these kinases may have activity against cancers that do not harbor BRAF mutations. We confirmed NEK9 to be a potent target of dabrafenib by in vitro kinase assays, with inhibition of NEK9 observed in the single-digit nanomolar range.
4. PRKACA (cAMP-dependent protein kinase catalytic subunit alpha) down-regulates CDK16 by phosphorylation at Ser153 (SRRLRRVsLSEIGFG).
  Evidence (PMID 22184064; Homo sapiens, brain): Here, we report that cdk16 is activated by membrane-associated cyclin y (ccny). Treatment of transfected human cells with the protein kinase a (pka) activator forskolin blocked, while kinase inhibition promoted, ccny-dependent targeting of cdk16-green fluorescent protein (gfp) to the cell membrane. Ccny binding to cdk16 required a region upstream of the kinase domain and was found to be inhibited by phosphorylation of serine 153, a potential pka phosphorylation site.